4 monapinone A + O2 = 2 dinapinone A + 2 H2O
Rhea reaction RHEA:62812

Participants:
- 4 x monapinone A: CHEBI:145922; formula C23H30O7, charge 0; SMILES CCCCC[C@@H](O)C[C@@H](O)C[C@@H]1Cc2cc3cc(OC)cc(O)c3c(O)c2C(=O)O1
- O2 [dioxygen]: CHEBI:15379; formula O2, charge 0; SMILES O=O
- 2 x dinapinone A: CHEBI:145923; formula C46H58O14, charge 0; SMILES CCCCC[C@@H](O)C[C@@H](O)C[C@@H]1Cc2cc3cc(OC)c(-c4c(OC)cc5cc6c(c(O)c5c4O)C(=O)O[C@H](C[C@H](O)C[C@H](O)CCCCC)C6)c(O)c3c(O)c2C(=O)O1
- 2 x H2O [water]: CHEBI:15377; formula H2O, charge 0; SMILES O
Reaction SMILES (left to right): CCCCC[C@@H](O)C[C@@H](O)C[C@@H]1CC2=C/C3=C(C(O)=CC(OC)=C3)/C(O)=C\2C(=O)O1.CCCCC[C@@H](O)C[C@@H](O)C[C@@H]1CC2=C/C3=C(C(O)=CC(OC)=C3)/C(O)=C\2C(=O)O1.CCCCC[C@@H](O)C[C@@H](O)C[C@@H]1CC2=C/C3=C(C(O)=CC(OC)=C3)/C(O)=C\2C(=O)O1.CCCCC[C@@H](O)C[C@@H](O)C[C@@H]1CC2=C/C3=C(C(O)=CC(OC)=C3)/C(O)=C\2C(=O)O1.O=O>>CCCCC[C@@H](O)C[C@@H](O)C[C@@H]1CC2=C(C(=O)O1)/C(O)=C1C(=C/2)\C=C(OC)/C(C2=C(O)C3=C(O)/C4=C(\C=C/3C=C2OC)C[C@@H](C[C@H](O)C[C@H](O)CCCCC)OC4=O)=C\1O.CCCCC[C@@H](O)C[C@@H](O)C[C@@H]1CC2=C(C(=O)O1)/C(O)=C1C(=C/2)\C=C(OC)/C(C2=C(O)C3=C(O)/C4=C(\C=C/3C=C2OC)C[C@@H](C[C@H](O)C[C@H](O)CCCCC)OC4=O)=C\1O.[H]O[H].[H]O[H]
Status: approved, chemically balanced.

Enzymes curated in Swiss-Prot (1 proteins, 1 organisms):
- Talaromyces pinophilus (Penicillium pinophilum): MCE, Multicopper oxidase MCE (A0A1S7IUL2; physiological direction left-to-right; experimental; PMID:29468784)

Literature: PMID:29468784
